Pathway figure: S-nitrosylation/S-nitrosation
Paper: KRAS and NRF2 drive metabolic reprogramming in pancreatic cancer cells: the influence of oxidative and nitrosatice stress. Valentina Rapozzi, et al. Front Cell Dev Biol. 2025;13(NA). PMC12187747, F6

Caption: (A) S-nitrosylation/S-nitrosation. This cellular modification can occur in different ways. First, NO can form with O2 dinitrogen trioxide N2O3 which isomerises to nitrosonium nitrite (NO+NO2 −) (Zakharov and Zakharov, 2009) whose nitrosonium NO+ reacts with a protein thiol (P-SH) to produce a nitrosothiol (P-S-N=O). In another pathway NO is oxidized to NO2 which reacts with a thiol group to give a thiol radical (-S∙) that with NO provides a nitrosothiol. The third pathway is mediated by metal which generates with NO a nitrosonium (NO+) (Mn+1 + NO + O2→ Mn-NO+), that adds to the thiol group to form a nitrosothiol (Aboalroub and Al Azzam, 2024; Ye et al., 2022; Reactive cysteines of proteins and glutathione (GSH) can undergo S-nitrosation by the peroxynitrite ONOO¯ to form S-nitrosothiol derivatives, P-SNOs and S-nitrosoglutathione (GSNO), respectively. Not all Cys are susceptible to S-nitrosylation. Those that are subject to S-nitrosylation lie within a consensus sequence that includes amino acids that create a hydrophobic environment. S-nitrosylation depends on several factors, including the acid/base and hydrophobic residues in the vicinity of the cysteine and the accessibility of the solvent (Marino and Gladyshev, 2010; Doulias et al., 2010). Notably, a hydrophobic environment attracts hydrophobic gases like NO and O2 and strongly enhances the rate of S-nitrosylation (Möller et al., 2007). S-nitrosation refers to a chemical process that occurs under physiological and pathological conditions in which peroxinitrite ONOO− reacts non-enzymatically with the thiol group to form a nitrosothiol (P-S-N=O); (B) Nitration. The one-electron oxidation of tyrosine produces a tyrosine radical Tyr•, which is converted into 3-nitrotyrosine by reaction with •NO2. As the pK value of the −OH group of Tyr is 10.3, it is 100% protonated at physiological pH, while the pK value drops to 7.3 during nitration and the -OH group is almost 50% deprotonated. This can strongly influence the structure of the nitrated protein
